Mycn: innate immunity interactions
Curated in InnateDB. Organism: Mus musculus.

Mycn interacts with Tal1 (physical association; Mycn dna). chromatin immunoprecipitation assay, hematopoietic progenitor cell, hematopoietic cell line, PMID 19346495